A KEGG ortholog group

Functional classification:
* KEGG Orthology (KO) > Brite Hierarchies > Protein families: genetic information processing > Ubiquitin system
* Enzymes > 2. Transferases > 2.3  Acyltransferases > 2.3.2  Aminoacyltransferases > 2.3.2.27  RING-type E3 ubiquitin transferase
* Ubiquitin system > Ubiquitin ligases (E3) > Single Ring-finger type E3 > Other single Ring-finger type E3

Name of this ortholog: E3 ubiquitin-protein ligase RNF187
KEGG ortholog K15709
Symbol: RNF187
EC: 2.3.2.27

Genes in model organisms:
* Homo sapiens (human): RNF187
* Mus musculus (house mouse): Rnf187
* Rattus norvegicus (rat): Rnf187

References:
* Davies CC et al. Identification of a co-activator that links growth factor signalling to c-Jun/AP-1 activation. Nat Cell Biol 12:963-72 (2010) doi:10.1038/ncb2098
